Target: tryptase gamma 1
Class: enzyme
Family: S1: Chymotrypsin
Genes: human TPSG1; mouse Tpsg1; rat Tpsg1

Ligands:
- WX-UK1 (inhibitor, inhibition; pKi 5.2; unknown; PMID 10560742)